TACC1
Type: protein
Organism: Homo sapiens
Identifier: O75410
Protein name: Transforming acidic coiled-coil-containing protein 1

Curated causal relations that act on it:
AURKC (Aurora kinase C) up-regulates the activity of TACC1 by phosphorylation at Ser228 (ELVPSRRsKLRKPKP).
  Evidence (PMID 21531210; in vitro): Aurora-C interacts with and phosphorylates the transforming acidic coiled-coil 1 protein. The results demonstrated that TACC1 is phosphorylated by Aurora-C on a serine at position 228. although the patho-physiological meaning of TACC1 phosphorylation by Aurora-C in normal and in malignant somatic cells remains to be fully investigated, our observations suggest that Aurora-C has a role in the later stage of mitosis, when an interaction with TACC1 may be relevant for the correct progression of the cell cycle.